Curated chemical-gene interactions, Comparative Toxicogenomics Database
Organism: Mus musculus

The compound results in increased expression of mRNA:
- Gcg, Neurod1 (PMID 19208898)

The compound results in increased expression of protein:
- Gcg (PMID 19208898)

The compound results in increased secretion of protein:
- Gcg (PMID 19208898)

The compound results in decreased secretion of protein:
- Ins1 (PMID 19208898)

Interactions in context:
- the compound results in decreased expression of and results in decreased activity of DPP4 protein (PMID 19208898)

Compound: voglibose (MeSH C102817)
